Reaction: Caffeoyl-CoA + Quinate <-> Coenzyme A + Chlorogenate (SABIO-RK)
Pathways: Biosynthesis of secondary metabolites; Flavonoid biosynthesis; Phenylpropanoid biosynthesis; Stilbenoid, diarylheptanoid and gingerol biosynthesis
KEGG Reaction: R01945

Nicotiana tabacum: shikimate O-hydroxycinnamoyltransferase (EC 2.3.1.133), HST (Q8GSM7). Source: Purification, cloning, and properties of an acyltransferase controlling shikimate and quinate ester intermediates in phenylpropanoid metabolism (PMID 12381722).
  Caffeoyl-CoA + Quinate => Coenzyme A + Chlorogenate; tissue stem; rate law Michaelis-Menten; recombinant; pH 6.6, 30 °C; Vmax/Km(Caffeoyl-CoA) 2e-06 katal M^-1 g^-1, concentration(Caffeoyl-CoA) 2e-05 to 0.0005 M, concentration(unknown compound) 0.02 mg/ml, Vmax 1.4e-09 ± 3.5e-10 katal g^-1, concentration(Quinate) 0.004 M, Km(Caffeoyl-CoA) 0.00073 ± 0.0002 M